MNXR204200: reaction in the MetaNetX namespace

Reaction: H(+) + O2 + NADPH + cyclosporin A metabolite M18 = NADP(+) + cyclosporin A metabolite M26 + H2O
Mass and charge balanced.
Compounds:
- H(+) (MNXM1; mnx:PROTON), H, charge 1, SMILES [H+]
- O2 (MNXM735438; chebi:15379), O2, charge 0, SMILES O=O
- NADPH (MNXM738702; chebi:57783), C21H26N7O17P3, charge -4, SMILES NC(=O)C1=CN([C@@H]2O[C@H](COP(=O)([O-])OP(=O)([O-])OC[C@H]3O[C@@H](N4C=NC5=C4N=CN=C5N)[C@H](OP(=O)([O-])[O-])[C@@H]3O)[C@@H](O)[C@H]2O)C=CC1
- cyclosporin A metabolite M18 (MNXM744611; chebi:140175), C62H111N11O13, charge 0, SMILES CC[C@@H]1NC(=O)[C@H]([C@@H]2OC(CCO)C[C@H]2C)N(C)C(=O)[C@H](C(C)C)N(C)C(=O)[C@H](CC(C)C)N(C)C(=O)[C@H](CC(C)C)N(C)C(=O)[C@@H](C)NC(=O)[C@H](C)NC(=O)[C@H](CC(C)C)N(C)C(=O)[C@H](C(C)C)NC(=O)[C@H](CC(C)C)N(C)C(=O)CN(C)C1=O
- NADP(+) (MNXM5; chebi:58349), C21H25N7O17P3, charge -3, SMILES NC(=O)C1=CC=C[N+]([C@@H]2O[C@H](COP(=O)([O-])OP(=O)([O-])OC[C@H]3O[C@@H](N4C=NC5=C4N=CN=C5N)[C@H](OP(=O)([O-])[O-])[C@@H]3O)[C@@H](O)[C@H]2O)=C1
- cyclosporin A metabolite M26 (MNXM746095; chebi:140177), C62H111N11O14, charge 0, SMILES CC[C@@H]1NC(=O)[C@H]([C@@H]2OC(CCO)C[C@H]2C)N(C)C(=O)[C@H](C(C)C)N(C)C(=O)[C@H](CC(C)C)N(C)C(=O)[C@H](CC(C)(C)O)N(C)C(=O)[C@@H](C)NC(=O)[C@H](C)NC(=O)[C@H](CC(C)C)N(C)C(=O)[C@H](C(C)C)NC(=O)[C@H](CC(C)C)N(C)C(=O)CN(C)C1=O
- H2O (WATER; mnx:WATER), H2O, charge 0, SMILES [H]O[H]

The same reaction in each source database:
- VMH AM1C9CShr: O2 + h + Nicotinamide adenine dinucleotide phosphate - reduced + AM1c (cyclosporine) => Water + Nicotinamide adenine dinucleotide phosphate + AM1c9 (cyclosporine)
